Organism: Escherichia coli K-12 MG1655
EC: 2.7.1.11
General function: Involved in phosphotransferase activity, alcohol group as acceptor
Specific function: ATP + D-fructose 6-phosphate = ADP + D- fructose 1,6-bisphosphate

Pathways:
Galactitol and galactonate degradation (PW000820); Galactose metabolism (PW000821); Sedoheptulose Bisphosphate Bypass (PW002098); glycerol metabolism (PW000914); glycerol metabolism II (PW000915); glycerol metabolism III (sn-glycero-3-phosphoethanolamine) (PW000916); glycerol metabolism IV (glycerophosphoglycerol) (PW000917); glycerol metabolism V (glycerophosphoserine) (PW000918); glycolysis and pyruvate dehydrogenase (PW000785)

Reactions:
Fructose 6-phosphate + Adenosine triphosphate => Fructose 1,6-bisphosphate + Adenosine diphosphate + Hydrogen ion + ADP
D-tagatofuranose 6-phosphate + Adenosine triphosphate => Adenosine diphosphate + Hydrogen ion + D-tagatofuranose 1,6-bisphosphate + ADP
D-Sedoheptulose 7-phosphate + Adenosine triphosphate => Sedoheptulose 1,7-bisphosphate + ADP + Hydrogen ion

Metabolites:
Adenosine triphosphate; ADP; beta-D-Fructose 1,6-bisphosphate; beta-D-Fructose 6-phosphate; CDP; Cytidine triphosphate; D-Sedoheptulose 7-phosphate; D-tagatofuranose 6-phosphate; D-Tagatose 1,6-bisphosphate; D-Tagatose 6-phosphate; Fructose 1,6-bisphosphate; Fructose 6-phosphate; Hydrogen ion; IDP; Inosine triphosphate; Uridine 5'-diphosphate; Uridine triphosphate

Gene Ontology:
Function: catalytic activity; phosphotransferase activity, alcohol group as acceptor; transferase activity; transferase activity, transferring phosphorus-containing groups
Process: carbohydrate metabolic process; metabolic process; primary metabolic process

References:
PMID 9097039, PMID 9278503, PMID 6310120, PMID 6235149, PMID 16738553

Protein: 6-phosphofructokinase isozyme 2 (pfkB, b1723, UniProt P06999); also called Phosphofructokinase-2